Promethazine
Homo sapiens, Comparative Toxicogenomics Database, MeSH D011398

Promethazine results in decreased expression of protein:
- AMBRA1, ATG5, ATG7, BCL2, BCL2L1, MCL1 (PMID 31682805)

Promethazine results in increased expression of protein:
- BAK1, PMAIP1, SQSTM1, ULK1 (PMID 31682805)
- NCR3LG1 (PMID 32060585)

Promethazine results in increased expression of mRNA:
- IL1A, PID1 (PMID 32816093)
- NCR3LG1 (PMID 32060585)
- TMPRSS2 (PMID 32808185)

Promethazine results in decreased activity of protein:
- BCHE (PMID 236606)
- HSF1 (PMID 34170685)

Interactions in context:
- Promethazine affects the expression of and results in increased phosphorylation of BECN1 protein (PMID 31682805)
- CYP2D6 gene polymorphism results in decreased metabolism of Promethazine (PMID 19814645)
- Promethazine binds to and results in decreased activity of HRH1 protein (PMID 1377455)
- Promethazine binds to and results in increased activity of HRH1 protein (PMID 1912125)
- Promethazine inhibits the reaction [Pyrilamine binds to HRH1 protein] (PMID 1912125)
- Promethazine binds to and results in decreased activity of HRH2 protein (PMID 1377455)
- Promethazine results in decreased expression of and results in decreased phosphorylation of MTOR protein (PMID 31682805)

Effects on cell and tissue processes:
- Promethazine results in increased apoptotic process, in K562 Cells (PMID 31682805)
- Promethazine results in increased autophagosome assembly, in K562 Cells (PMID 31682805)
- 2-(4-morpholinyl)-8-phenyl-4H-1-benzopyran-4-one inhibits the reaction [Promethazine results in decreased cellular metabolic process], in K562 Cells (PMID 31682805)
- 3-methyladenine inhibits the reaction [Promethazine results in decreased cellular metabolic process], in K562 Cells (PMID 31682805)
- Acetylcysteine inhibits the reaction [Promethazine results in decreased cellular metabolic process], in K562 Cells (PMID 31682805)
- E 64 inhibits the reaction [Promethazine results in decreased cellular metabolic process], in K562 Cells (PMID 31682805)
- Promethazine results in decreased cellular metabolic process, in Jurkat Cells (PMID 31682805)
- Promethazine results in decreased cellular metabolic process, in K562 Cells (PMID 31682805)
- Promethazine results in decreased cellular metabolic process, in Blood, Cell Line, Tumor (PMID 31682805)
- Promethazine results in decreased cellular metabolic process, in B-Lymphocytes, Cell Line, Tumor (PMID 31682805)
- Promethazine results in decreased cellular metabolic process, in T-Lymphocytes, Cell Line, Tumor (PMID 31682805)
- Promethazine results in decreased cellular metabolic process, in Bone Marrow, Cell Line, Tumor (PMID 31682805)
- Promethazine results in decreased mitochondrial depolarization, in K562 Cells, Mitochondria (PMID 31682805)
- NCR3 protein affects the reaction [Promethazine results in increased natural killer cell mediated cytotoxicity], in Hepatocytes, Cell Line (PMID 32060585)
- Promethazine results in increased phosphatidylserine exposure on apoptotic cell surface, in K562 Cells (PMID 31682805)
- Promethazine results in increased protein lipidation, in K562 Cells (PMID 31682805)
- Promethazine results in increased reactive oxygen species biosynthetic process, in K562 Cells (PMID 31682805)
- Promethazine affects steroid biosynthetic process, in Adrenal Cortex, Cell Line, Tumor (PMID 29409762)
- [Promethazine affects steroid biosynthetic process] which affects the chemical synthesis of Adrenal Cortex Hormones, in Adrenal Cortex, Cell Line, Tumor (PMID 29409762)
- [Promethazine affects steroid biosynthetic process] which affects the chemical synthesis of Androgens, in Adrenal Cortex, Cell Line, Tumor (PMID 29409762)
- [Promethazine affects steroid biosynthetic process] which affects the chemical synthesis of Gonadal Steroid Hormones, in Adrenal Cortex, Cell Line, Tumor (PMID 29409762)
- [Promethazine affects steroid biosynthetic process] which results in decreased chemical synthesis of Androstenedione, in Adrenal Cortex, Cell Line, Tumor (PMID 29409762)
- [Promethazine affects steroid biosynthetic process] which results in decreased chemical synthesis of Estradiol, in Adrenal Cortex, Cell Line, Tumor (PMID 29409762)
- [Promethazine affects steroid biosynthetic process] which results in decreased chemical synthesis of Estrogens, in Adrenal Cortex, Cell Line, Tumor (PMID 29409762)
- [Promethazine affects steroid biosynthetic process] which results in decreased chemical synthesis of Estrone, in Adrenal Cortex, Cell Line, Tumor (PMID 29409762)
- [Promethazine affects steroid biosynthetic process] which results in decreased chemical synthesis of Progesterone, in Adrenal Cortex, Cell Line, Tumor (PMID 29409762)
- [Promethazine affects steroid biosynthetic process] which results in decreased chemical synthesis of Testosterone, in Adrenal Cortex, Cell Line, Tumor (PMID 29409762)
- [Promethazine affects steroid biosynthetic process] which results in increased chemical synthesis of 17-alpha-Hydroxypregnenolone, in Adrenal Cortex, Cell Line, Tumor (PMID 29409762)
- [Promethazine affects steroid biosynthetic process] which results in increased chemical synthesis of Dehydroepiandrosterone, in Adrenal Cortex, Cell Line, Tumor (PMID 29409762)
- [Promethazine affects steroid biosynthetic process] which results in increased chemical synthesis of Pregnenolone, in Adrenal Cortex, Cell Line, Tumor (PMID 29409762)
- Promethazine inhibits the reaction [CRH results in increased vasodilation], in Skin (PMID 14602784)
